Causal activity model. Organism: Mus musculus.

1. activity of Ncaph2 [PMID 25961503]
   occurs in: chromosome [PMID 25961503]
   part of: meiotic chromosome condensation (part of female meiotic nuclear division (occurs in oocyte (part of ovary)); occurs in nucleus) [PMID 25961503]

2. activity of Ncaph2 [PMID 25961503]
   occurs in: chromosome [PMID 25961503]
   part of: female meiosis chromosome separation (part of female meiotic nuclear division (occurs in oocyte (part of ovary)); occurs in nucleus) [PMID 25961503]

3. activity of Ncaph [PMID 25961503]
   occurs in: chromosome [PMID 25961503]
   part of: meiotic chromosome condensation (part of female meiotic nuclear division (occurs in oocyte (part of ovary)); occurs in nucleus) [PMID 25961503]

4. activity of Ncaph [PMID 25961503]
   occurs in: chromosome [PMID 25961503]
   part of: female meiosis chromosome separation (part of female meiotic nuclear division (occurs in oocyte (part of ovary)); occurs in nucleus) [PMID 25961503]

5. DNA topoisomerase type II (double strand cut, ATP-hydrolyzing) activity, enabled by Top2a [PMID 1331984]
   part of: female meiosis chromosome separation (part of female meiotic nuclear division (occurs in oocyte (part of ovary)); occurs in nucleus) [PMID 25961503]

Gene products: Ncaph, Ncaph2, Top2a

Model: mouse condensin-chromosome condensation and segregation